A drug

Properties:
Formula: C14H18N2
Exact mass: 214.1470
Mol weight: 214.31

Efficacy:
Antidepressant

The drug described above: Cyclindole (USAN)
KEGG drug D03619
Also called: Ciclindole (INN)

Cross-references:
CAS: 32211-97-5
PubChem: 17397724
LigandBox: D03619
J-GLOBAL: J19.791B
